p75NTR negatively regulates cell cycle via SC1

Organism: Homo sapiens
Source: Reactome R-HSA-193670; GO: negative regulation of cell cycle (GO:0045786)

SC1 (Schwann Cell factor 1; also called PR domain zinc finger protein 4, PRDM4) interacts with an NGF:p75NTR complex and signals cell cycle arrest by regulating the levels of cyclin E.
References, PMID: 12371150

Parent pathway: p75 NTR receptor-mediated signalling

Steps in order:

Reaction 1: PRDM4 (SC1) binds to p75NTR
Inputs: mature NGF homodimer:p75NTR [plasma membrane] + PRDM4 [cytosol]
Outputs: NGF:p75NTR:PRDM4 [plasma membrane]
PRDM4, usually named SC1, for Schwann Cell factor 1, is a zinc finger protein that functions as a repressor of transcription. It is present in many tissues, and abundant in brain. It interacts with the NGF:p75NTR complex to signal cell cycle arrest. It is unclear whether it already forms a complex with p75NTR before NGF binding to p75.
Where:
  mature NGF homodimer:p75NTR = complex of mature beta-NGF homodimer, NGFR
  mature beta-NGF homodimer = complex of 2 NGF
  NGF:p75NTR:PRDM4 = complex of PRDM4, mature beta-NGF homodimer, NGFR
Leads to: step 2

Reaction 2: PRDM4 translocates to the nucleus
Inputs: PRDM4 [cytosol]
Outputs: PRDM4 [nucleoplasm]
PRDM4 is found in the cytoplasm. Following binding of NGF to p75NTR, after 1 hour of NGF treatment, PRDM4 is redistributed from the cytoplasm to the nucleus. The relocalisation of PRDM4 appears to be specific for NGF, as it is not affected by BDNF or NT3.
Leads to: step 3

Reaction 3: PRDM4 inhibits cyclin E transcription
Inputs: Histone deacetylase + PRDM4
Outputs: PRDM4:Histone deacetylase
Takes place in: nucleoplasm
Within the nucleus, PRDM4 is found in a complex with HDACs (histone deacetylases) 1, 2, and 3. It interacts with the regulatory regions of the cyclin E gene, strongly inhibiting transcription. It was also shown to weakly affect cyclib B transcription. PRDM4 is believed to interact with regulatory regions of other genes, which are unknown.
Where:
  Histone deacetylase = any of HDAC1, HDAC2, HDAC3
  PRDM4:Histone deacetylase = complex of Histone deacetylase, PRDM4

Genes (6): HDAC1, HDAC2, HDAC3, NGF, NGFR, PRDM4